N-acetylneuraminate degradation in Lachnoclostridium phytofermentans (strain ATCC 700394 / DSM 18823 / ISDg) (Clostridium phytofermentans)

Class: Amino-sugar metabolism

Sub-pathway: D-fructose 6-phosphate from N-acetylneuraminate
Step 5 of 5: Glucosamine-6-phosphate deaminase, gene nagB (Cphy_3582), UniProt A9KIR8, EC 3.5.99.6
  alpha-D-glucosamine 6-phosphate + H2O = beta-D-fructose 6-phosphate + NH4(+) [RHEA:12172]
  Evidence for the pathway: by sequence model
